Automatic matches of the figure's words to Homo sapiens gene names (unchecked): C9, C7, C6
Automatic matches of the figure's words to Mus musculus gene names (unchecked): oh, C9, C7, C6

Caption: dhSph, dihydrosphingosine; CerS, ceramide synthases; OH-Cer, α-hydroxy-ceramide; Sld8, Δ8 desaturase; OH-Δ8-Cer, α-hydroxy-Δ8-ceramide; Smt1, C9-methyl transferase; OH-Δ8, 9-Me-Cer, α-hydroxy-Δ8, 9-methylceramide; Gcs1, glucosylceramide synthase 1; OH-Δ8, 9-Me-GlcCer, α-hydroxy-Δ8, 9-methyl-glucosylceramide; phSph, phytosphingosine; PhytoCerS, phytoceramide synthases; phCer, phytoceramide; Ipc1, inositol-phosphoryl ceramide synthase 1; Csg1, mannosyl phosphorylinositol ceramide synthase regulatory protein; Sur1, mannosyl phosphorylinositol ceramide synthase; Ipt1, inositol phosphotransferase 1; IPC, inositol phosphoryl ceramide.
Paper: Synthesis and Biological Properties of Fungal Glucosylceramide. Maurizio Del Poeta, et al. PLoS Pathog. 2014 Jan;10(1):e1003832. PMC3887071, F2
Pathway figure: Synthesis and Biological Properties of Fungal Glucosylceramide
